A pathway in Homo sapiens.

Steps of the pathway (the order is not curated; it follows the arrows of the diagram):
1. IRF9 -> IRF9

Also drawn, without a connecting line: IFNLR1; IL10RB; IFNAR2; IFNAR1; IFNGR1; IFNGR2; JAK1; TYK2; JAK2; STAT1; STAT2; PIK3R1; PIK3CA; IRF9; PRKCA

Gene products (37): JAK1, TYK2, JAK2, STAT1, STAT2, PIK3R1, PIK3CA, PRKCA, IRF9, IFNAR2, IFNAR1, IFNGR1, IFNGR2, IFNA1, IFNA7, IFNG, IFNLR1, IL10RB, IFNL1, IFNL2, IFNL3, IFNL4, IFNA5, IFNA6, IFNA4, IFNA2, IFNA8, IFNA10, IFNA13, IFNA14, IFNA16, IFNA17, IFNA21, IFNB1, IFNE, IFNW1, IFNK

Pathway name: Interferon-mediated signaling
Homo sapiens pathway, WikiPathways WP4558
Classified as: type II interferon signaling pathway; signaling pathway; type I interferon signaling pathway

Interferons (IFNs) can be devided in three classes, Type I, II and III. Type I IFNs are created when the cell surface or specific receptors recognize microbial products; these are structural homologues of one another which bind the same receptor. Binding to this receptor leads to an activation of kinases which regulate the phosphorylation and therefore activation of some STAT proteins (see PW for details). 
There is only 1 Type II interferon, INF-gamma, consisting of two subunits (R1 and R2), which associate with Jak 1 and 2, respectively. Activation of Jak1 and Jak2 leads to phosphorylation of STAT1, which ultimately binds to IFN-gamma-activated sequence (GAS) elements, regulating the transcription of genes.  
Type III interferons are considered a protein family of 4, which bind to a different receptor compared to Type I interferons, however they trigger the same STAT1+2 phosphorylation reactions as TypeI IFNs.

Diagram labels: Extracellular space; Interferons-stimulated genes; ISRE; GAS; Nucleus
References:
- Mesev EV et al. (2019) Decoding type I and III interferon signalling during viral infection. Nat Microbiol. PMID 30936491
- Hervas-Stubbs S et al. (2011) Direct effects of type I interferons on cells of the immune system. Clin Cancer Res. PMID 21372217
- Platanias LC (2005) Mechanisms of type-I- and type-II-interferon-mediated signalling. Nat Rev Immunol. PMID 15864272